Organism: Clostridium acetobutylicum (strain ATCC 824 / DSM 792 / JCM 1419 / IAM 19013 / LMG 5710 / NBRC 13948 / NRRL B-527 / VKM B-1787 / 2291 / W)

Member: Fructose-1,6-bisphosphatase class 3, gene fbp (CA_C1572), UniProt Q97IR8, EC 3.1.3.11
  beta-D-fructose 1,6-bisphosphate + H2O = beta-D-fructose 6-phosphate + phosphate [RHEA:11064]
  Cofactors: Mn(2+)
  Evidence for the pathway: by sequence model
Member: Glucose-6-phosphate isomerase, gene pgi (CA_C2680), UniProt Q97FP8, EC 5.3.1.9
  alpha-D-glucose 6-phosphate = beta-D-fructose 6-phosphate [RHEA:11816]
  Location: Cytoplasm
  Evidence for the pathway: by sequence model
Member: Triosephosphate isomerase, gene tpiA (CA_C0711), UniProt O52633, EC 5.3.1.1
  D-glyceraldehyde 3-phosphate = dihydroxyacetone phosphate [RHEA:18585]
  Location: Cytoplasm
  Evidence for the pathway: by sequence model

Pathway: gluconeogenesis (carbohydrate biosynthesis) in Clostridium acetobutylicum (strain ATCC 824 / DSM 792 / JCM 1419 / IAM 19013 / LMG 5710 / NBRC 13948 / NRRL B-527 / VKM B-1787 / 2291 / W).
